4-hydroxyphenylalkanoate adenylyltransferase FadD29
Rhea reaction RHEA:55720

Enzyme classification: EC 6.2.1.51, 4-hydroxyphenylalkanoate adenylyltransferase FadD29
Equation: 17-(4-hydroxyphenyl)heptadecanoate + holo-[(phenol)carboxyphthiodiolenone synthase] + ATP = 17-(4-hydroxyphenyl)heptadecanoyl-[(phenol)carboxyphthiodiolenone synthase] + AMP + diphosphate
Participants:
- 17-(4-hydroxyphenyl)heptadecanoate: CHEBI:91233; formula C23H37O3, charge -1; SMILES O=C([O-])CCCCCCCCCCCCCCCCc1ccc(O)cc1
- holo-[(phenol)carboxyphthiodiolenone synthase]: GENERIC:14271; reactive part O-(pantetheine-4'-phosphoryl)-L-serine residue (CHEBI:64479)
- ATP [ATP(4−)]: CHEBI:30616; formula C10H12N5O13P3, charge -4; SMILES Nc1ncnc2c1ncn2[C@@H]1O[C@H](COP(=O)([O-])OP(=O)([O-])OP(=O)([O-])[O-])[C@@H](O)[C@H]1O
- 17-(4-hydroxyphenyl)heptadecanoyl-[(phenol)carboxyphthiodiolenone synthase]: GENERIC:14272; reactive part O-(S-17-(4-hydroxyphenyl)-heptadecanoylpantetheine-4'-phosphoryl)serine residue (CHEBI:133300)
- AMP [adenosine 5'-monophosphate(2−)]: CHEBI:456215; formula C10H12N5O7P, charge -2; SMILES Nc1ncnc2c1ncn2[C@@H]1O[C@H](COP(=O)([O-])[O-])[C@@H](O)[C@H]1O
- diphosphate [diphosphate(3−)]: CHEBI:33019; formula HO7P2, charge -3; SMILES O=P([O-])([O-])OP(=O)([O-])O
Reaction SMILES (left to right): O=C([O-])CCCCCCCCCCCCCCCCC1=CC=C(O)C=C1.*N[C@@H](COP(=O)([O-])OCC(C)(C)[C@@H](O)C(=O)NCCC(=O)NCCS)C(*)=O.NC1=NC=NC2=C1N=CN2[C@@H]1O[C@H](COP(=O)([O-])OP(=O)([O-])OP(=O)([O-])[O-])[C@@H](O)[C@H]1O>>*N[C@@H](COP(=O)([O-])OCC(C)(C)[C@@H](O)C(=O)NCCC(=O)NCCSC(=O)CCCCCCCCCCCCCCCCC1=CC=C(O)C=C1)C(*)=O.NC1=NC=NC2=C1N=CN2[C@@H]1O[C@H](COP(=O)([O-])[O-])[C@@H](O)[C@H]1O.O=P([O-])([O-])OP(=O)([O-])O
Status: approved, chemically balanced.
Cross-references: MetaCyc RXN-18539; KEGG R11922
Comment: Multi-step reaction: RHEA:49364 and RHEA:55724

Enzymes curated in Swiss-Prot (3 proteins, 3 organisms):
- Mycobacterium tuberculosis (strain ATCC 25618 / H37Rv): fadD29, 4-hydroxyphenylalkanoate adenylyltransferase (P95141; experimental; PMID:20553505)
- Mycobacterium bovis (strain ATCC BAA-935 / AF2122/97): fadD29, 4-hydroxyphenylalkanoate adenylyltransferase (Q7TXK5; by similarity)
- Mycobacterium marinum (strain ATCC BAA-535 / M): fadD29, 4-hydroxyphenylalkanoate adenylyltransferase (B2HIL4; curator inference; PMID:25561717)

Literature: PMID:25561717, PMID:20553505
